Ligand: ICOS
Organism: Homo sapiens
Protein name: Inducible T-cell costimulator

Receptors in cell-cell communication lists:
1. ICOSLG (ICOS ligand): listed by ConnectomeDB2025, OmniPath ligrecextra, connectomeDB2020; most lists have ligand and receptor the other way round; plasma membrane ligand; PMID 23954143, 23275603, 16951355, 10657606, 33033255, 11956294, 11023515